ARP8 (SGD:S000005667)
GO-CAM causal activity model. Organism: Saccharomyces cerevisiae S288C.

Annotated activities:
- ARP8 has ATP-dependent chromatin remodeler activity; occurs in nuclear chromosome; part of nucleosome organization [PMID 41904138]
- ARP8 has mRNA binding [PMID 20844764]
- ARP8 acts in double-strand break repair [PMID 23644470]
- ARP8 acts in chromatin remodeling [PMID 12887900]
- ARP8 acts in mitotic recombination [PMID 17320816]
- ARP8 acts in DNA damage response [PMID 17320816]
Other statements:
- ARP8 (located in nucleus) [PMID 11011149]
- ARP8 (part of Ino80 complex) [PMID 10952318]
- ARP8 (part of Ino80 complex) [PMID 24034245]